HSPA5-mediated inhibition of SVA replication
HSPA5 induces autophagy targeting VP2 through the PERK-eIF2α signaling pathway to inhibit SVA replication. Liang Li, et al. J Virol. 2026 May;100(5). PMC13185552, F10

Model of HSPA5-mediated inhibition of SVA replication. HSPA5 inhibits SVA replication by mediating autophagic degradation of the SVA-VP2 protein through activation of the PERK-eIf2α pathway. The T180N mutation in the SVA-VP2 protein results in the inability of HSPA5 to degrade VP2. In addition, VP2-T180R mutant recombinant viruses exhibit resistance to the antiviral activity of HSPA5

Text mining of the figure suggests these Homo sapiens genes: HSPA5, ATF6, EIF2A
